Organism: Shewanella sp. (strain MR-4)

Sub-pathway: adenosylcobalamin from cob(II)yrinate a,c-diamide
Step 7 of 7: Adenosylcobinamide-GDP ribazoletransferase, gene cobS (Shewmr4_0843), UniProt Q0HLZ4, EC 2.7.8.26
  alpha-ribazole + adenosylcob(III)inamide-GDP = adenosylcob(III)alamin + GMP + H(+) [RHEA:16049]
  alpha-ribazole 5'-phosphate + adenosylcob(III)inamide-GDP = adenosylcob(III)alamin 5'-phosphate + GMP + H(+) [RHEA:23560]
  Cofactors: Mg(2+)
  Location: Cell inner membrane; Multi-pass membrane protein
  Evidence for the pathway: by sequence model

Pathway: adenosylcobalamin biosynthesis (cofactor biosynthesis) in Shewanella sp. (strain MR-4).
